Regulated entity: RSF1
Type: protein
Organism: Homo sapiens
Identifier: Q96T23
Protein name: Remodeling and spacing factor 1

Curated causal relations that act on it:
PLK1 (Serine/threonine-protein kinase PLK1) up-regulates the activity of RSF1 by phosphorylation at Ser1359 (ENVGKVGsPLDYSLV).
  Evidence (PMID 26259146; Homo sapiens, HeLa cell; done): Moreover, CDK1 phosphorylates RSF1 at Ser1375, and this phosphorylation is necessary for PLK1 recruitment. Subsequently, PLK1 phosphorylates RSF1 at Ser1359, stabilizing PLK1 deposition.